# crotonobetainyl-CoA hydratase
EC 4.2.1.149
Class: Lyases > Carbon-oxygen lyases > Hydro-lyases
Systematic name: L-carnitinyl-CoA hydro-lyase [(E)-4-(trimethylammonio)but-2-enoyl-CoA-forming]
Also called: CaiD; L-carnityl-CoA dehydratase

[Reaction]
* L-carnitinyl-CoA = (E)-4-(trimethylammonio)but-2-enoyl-CoA + H2O

[Reactions in KEGG]
* L-Carnitinyl-CoA <=> (E)-4-(Trimethylammonio)but-2-enoyl-CoA + H2O (R10675)

[Substrates]
* L-carnitinyl-CoA

[Products]
* (E)-4-(trimethylammonio)but-2-enoyl-CoA; H2O

[Comment]
* The enzyme is also able to use crotonyl-CoA as substrate, with low efficiency [2].

[Orthologs]
* crotonobetainyl-CoA hydratase (caiD, K08299): E. coli caiD

[History]
* EC 4.2.1.149 created 2014

[References]
* Engemann C et al. Biotransformation of crotonobetaine to L(-)-carnitine in Proteus sp. Arch Microbiol 175:353-9 (2001) PMID:11409545
* Elssner T et al. Involvement of coenzyme A esters and two new enzymes, an enoyl-CoA hydratase and a CoA-transferase, in the hydration of crotonobetaine to L-carnitine by Escherichia coli. Biochemistry 40:11140-8 (2001) PMID:11551212
* Engemann C et al. Identification and functional characterisation of genes and corresponding enzymes involved in carnitine metabolism of Proteus sp. Arch Microbiol 183:176-89 (2005) PMID:15731894
